# Telomerase activity (cancer)
KEGG network variation map nt06232, Homo sapiens
Category: Disease view; Cancer signaling

Members:
  Telomerase activity (N00239): TERC // DNA
  TERT-overexpression to telomerase activity (N00240): (TERT*+TERC) -> DNA
